A KEGG ortholog group

Pathways
- Amoebiasis (map05146)

Functional classification
- KEGG Orthology (KO) > Brite Hierarchies > Protein families: metabolism > Peptidases and inhibitors
- Enzymes > 3. Hydrolases > 3.4  Acting on peptide bonds (peptidases) > 3.4.22  Cysteine endopeptidases > 3.4.22.35  this ortholog
- Peptidases and inhibitors > Cysteine peptidases > Family C1: papain family

This ortholog is histolysain.
KEGG ortholog K08570
Symbol: EHCP
EC: 3.4.22.35

References
- Luaces AL and Barrett AJ. Affinity purification and biochemical characterization of histolysin, the major cysteine proteinase of Entamoeba histolytica. Biochem J 250:903-9 (1988) PMID:2898937
